Reaction: gibberellin A12 + 3 [Oxidized NADPH---hemoprotein reductase] + 4 H2O = 3 [Reduced NADPH---hemoprotein reductase] + ent-kaur-16-en-19-oate + 3 O2
Not balanced or not checked.
Compounds:
- gibberellin A12 (MNXM496901; chebi:58627), C20H26O4, charge -2, SMILES C=C1C[C@]23C[C@H]1CC[C@H]2[C@]1(C)CCC[C@@](C)(C(=O)[O-])[C@H]1[C@@H]3C(=O)[O-]
- [Oxidized NADPH---hemoprotein reductase] (MNXM729103; keggC:C03161)
- H2O (WATER; mnx:WATER), H2O, charge 0, SMILES [H]O[H]
- [Reduced NADPH---hemoprotein reductase] (MNXM728239; keggC:C03024)
- ent-kaur-16-en-19-oate (MNXM728350; chebi:57297), C20H29O2, charge -1, SMILES C=C1C[C@@]23CC[C@H]4[C@@](C)(CCC[C@@]4(C)C(=O)[O-])[C@@H]2CC[C@@H]1C3
- O2 (MNXM735438; chebi:15379), O2, charge 0, SMILES O=O

The same reaction in each source database:
- KEGG: Kaur-16-en-18-oic acid + 3 [Reduced NADPH---hemoprotein reductase] + 3 Oxygen <=> Gibberellin A12 + 3 [Oxidized NADPH---hemoprotein reductase] + 4 H2O

Names: ent-kaur-16-en-19-oate,[reduced NADPH---hemoprotein reductase]:oxygen oxidoreductase (hydroxylating); ent-kaurenoic acid monooxygenase
EC numbers: 1.14.14.107 (ent-kaurenoic acid monooxygenase)
Source identifiers: KEGG R10067
MetaNetX MNXR150737
